Organism: Escherichia coli K-12 MG1655
EC: 5.4.99.26
Location: Cytoplasmic
General function: Translation, ribosomal structure and biogenesis
Specific function: Responsible for synthesis of pseudouridine from uracil- 65 in transfer RNAs

Gene Ontology
Function: binding; catalytic activity; intramolecular transferase activity; isomerase activity; nucleic acid binding; pseudouridine synthase activity; RNA binding
Process: cellular macromolecule metabolic process; macromolecule metabolic process; metabolic process; pseudouridine synthesis; RNA metabolic process; RNA modification

References
PMID 9278503, PMID 11720289, PMID 16738553

Protein: tRNA pseudouridine synthase C (truC, b2791, UniProt P0AA41); also called tRNA pseudouridylate synthase C, tRNA-uridine isomerase C